Organism: Homo sapiens
Source: GPCRdb, family

Members (90):
1. ADCYAP1R1, AGTR1, AGTR2, APLNR, AVPR1A, AVPR1B, AVPR2, BDKRB1, BDKRB2, BRS3, C3AR1, C5AR1, C5AR2, CALCR, CALCRL, CCKAR, CCKBR, CRHR2, EDNRA, EDNRB, F2R, F2RL1, F2RL2, F2RL3, FPR1, FPR2, FPR3, GALR1, GALR2, GALR3, GCGR, GHRHR, GHSR, GIPR, GLP1R, GLP2R, GNRHR, GRPR, HCRTR1, HCRTR2, KISS1R, MC1R, MC2R, MC3R, MC4R, MC5R, MCHR1, MCHR2, MLNR, NMBR
2. NMUR1, NMUR2, NPBWR1, NPBWR2, NPFFR1, NPFFR2, NPSR1, NPY1R, NPY2R, NPY4R, NPY5R, NPY6R, NTSR1, NTSR2, OPRD1, OPRK1, OPRL1, OPRM1, OXTR, PRLHR, PTH1R, PTH2R, QRFPR, RXFP1, RXFP2, RXFP3, RXFP4, SCTR, SSTR1, SSTR2, SSTR3, SSTR4, SSTR5, TACR1, TACR2, TACR3, TRHR, UTS2R, VIPR1, VIPR2

Category: Peptide receptors